# acetyl-CoA:phosphate acetyltransferase
KEGG reaction R00230

Equation
Acetyl-CoA + Orthophosphate <=> CoA + Acetyl phosphate

Compounds
  Orthophosphate (C00009, H3PO4)
  CoA (C00010, C21H36N7O16P3S)
  Acetyl-CoA (C00024, C23H38N7O17P3S)
  Acetyl phosphate (C00227, C2H5O5P)

Substrate-product pairs
  CoA / Acetyl-CoA (RC00004)
  Acetyl-CoA / Acetyl phosphate (RC02746)

Pathways
  Taurine and hypotaurine metabolism (map00430)
  Pyruvate metabolism (map00620)
  Methane metabolism (map00680)
  Other carbon fixation pathways (map00720)
  Metabolic pathways (map01100)
  Microbial metabolism in diverse environments (map01120)
  Carbon metabolism (map01200)

Modules
  Methanogenesis, acetate => methane (M00357)
  Phosphate acetyltransferase-acetate kinase pathway, acetyl-CoA => acetate (M00579)

Enzymes
  phosphate acetyltransferase (EC 2.3.1.8)

Orthologs
  phosphate acetyltransferase (pta, K00625)
  phosphotransacetylase (eutD, K04020): E. coli eutD
  phosphate acetyltransferase (pta, K13788): E. coli pta
  putative phosphotransacetylase (K15024)

Cross-references
  RHEA: 19524
